Possible mechanism of Rhei Rhizoma in the esophagus of reflux-induced esophagitis rats
Protective effect of Rhei Rhizoma on reflux esophagitis in rats via Nrf2-mediated inhibition of NF-κB signaling pathway. O Jun Kwon, et al. BMC Complement Altern Med. 2016;16:7. PMC4707002, F9

Text mining of the figure suggests these Homo sapiens genes: IL6, MAPK1, MAPK13, MAPK12, MAPK11, NFKB1, TNF, MAPK3, MAPK14
